MNXR188756: RE0579

Reaction: tetracosanoyl-CoA + H2O = H(+) + tetracosanoate + CoA
Mass and charge balanced.
Compounds:
- tetracosanoyl-CoA (MNXM1104012; chebi:65052), C45H78N7O17P3S, charge -4, SMILES CCCCCCCCCCCCCCCCCCCCCCCC(=O)SCCNC(=O)CCNC(=O)[C@H](O)C(C)(C)COP(=O)([O-])OP(=O)([O-])OC[C@H]1O[C@@H](N2C=NC3=C2N=CN=C3N)[C@H](O)[C@@H]1OP(=O)([O-])[O-]
- H2O (WATER; mnx:WATER), H2O, charge 0, SMILES [H]O[H]
- H(+) (MNXM1; mnx:PROTON), H, charge 1, SMILES [H+]
- tetracosanoate (MNXM3297; chebi:31014), C24H47O2, charge -1, SMILES CCCCCCCCCCCCCCCCCCCCCCCC(=O)[O-]
- CoA (MNXM727276; chebi:57287), C21H32N7O16P3S, charge -4, SMILES CC(C)(COP(=O)([O-])OP(=O)([O-])OC[C@H]1O[C@@H](N2C=NC3=C2N=CN=C3N)[C@H](O)[C@@H]1OP(=O)([O-])[O-])[C@@H](O)C(=O)NCCC(=O)NCCS
EC numbers: 3.1.2.-; 3.1.2.2 (palmitoyl-CoA hydrolase)

The same reaction in each source database:
- BiGG RE0579C (RE0579): Coenzyme A + H+ + Lignoceric acid = H2O H2O + Lignocericyl coenzyme A
- BiGG RE0579C_1 (Palmitoyl Coenzyme A Hydrolase): Coenzyme A + H+ + Lignoceric acid = H2O H2O + Tetracosanoyl CoA   n C240CoA  C45H78N7O17P3S
- BiGG RE0579M (RE0579): Coenzyme A + H+ + Lignoceric acid = H2O H2O + Lignocericyl coenzyme A
- BiGG RE0579X (RE0579): Coenzyme A + H+ + Lignoceric acid = H2O H2O + Lignocericyl coenzyme A
- KEGG R08185: Tetracosanoyl-CoA + H2O <=> CoA + Tetracosanoic acid
- Rhea 40787: tetracosanoyl-CoA + H2O = tetracosanoate + CoA + H(+)
- SABIO-RK 6587: H2O + Lignoceroyl-CoA = Coenzyme A + Lignoceric acid
- ModelSEED rxn11720 (R08185): H2O + Lignoceroyl-CoA = CoA + H+ + tetracosanoate
- VMH RE0579C: Water + tetracosanoyl-CoA  (n-C24:0CoA) => h + Coenzyme A + lignocerate
- VMH RE0579M: Water + tetracosanoyl-CoA  (n-C24:0CoA) => h + Coenzyme A + lignocerate
- VMH RE0579X: tetracosanoyl-CoA  (n-C24:0CoA) + Water => h + Coenzyme A + lignocerate
